MNXR110394: (2R,3S)-afzelechin:NADP+ 4-oxidoreductase

Reaction: H(+) (MNXM1) + (2R,3S,4S)-3,4-leucopelargonidin (MNXM2221) + NADPH (MNXM738702) = NADP(+) (MNXM5) + afzelechin (MNXM740627) + H2O (WATER)
Mass and charge balanced.
Compounds:
- H(+) (MNXM1; mnx:PROTON), H, charge 1, SMILES [H+]
- (2R,3S,4S)-3,4-leucopelargonidin (MNXM2221; chebi:17343), C15H14O6, charge 0, SMILES OC1=CC=C([C@H]2OC3=C(C(O)=CC(O)=C3)[C@H](O)[C@@H]2O)C=C1
- NADPH (MNXM738702; chebi:57783), C21H26N7O17P3, charge -4, SMILES NC(=O)C1=CN([C@@H]2O[C@H](COP(=O)([O-])OP(=O)([O-])OC[C@H]3O[C@@H](N4C=NC5=C4N=CN=C5N)[C@H](OP(=O)([O-])[O-])[C@@H]3O)[C@@H](O)[C@H]2O)C=CC1
- NADP(+) (MNXM5; chebi:58349), C21H25N7O17P3, charge -3, SMILES NC(=O)C1=CC=C[N+]([C@@H]2O[C@H](COP(=O)([O-])OP(=O)([O-])OC[C@H]3O[C@@H](N4C=NC5=C4N=CN=C5N)[C@H](OP(=O)([O-])[O-])[C@@H]3O)[C@@H](O)[C@H]2O)=C1
- afzelechin (MNXM740627; chebi:2507), C15H14O5, charge 0, SMILES OC1=CC=C([C@H]2OC3=C(C[C@@H]2O)C(O)=CC(O)=C3)C=C1
- H2O (WATER; mnx:WATER), H2O, charge 0, SMILES [H]O[H]
EC numbers: 1.17.1.3 (leucoanthocyanidin reductase)

The same reaction in each source database:
- KEGG R06615 ((2R,3S)-afzelechin:NADP+ 4-oxidoreductase): cis-3,4-Leucopelargonidin + NADPH + H+ <=> Afzelechin + NADP+ + H2O
- MetaCyc RXN-1481: (+)-afzelechin + NADP+ + H2O <= (2R,3S,4S)-leucopelargonidin + NADPH + H+
- ModelSEED rxn04466 ((2R,3S)-catechin:NADP+ 4-oxidoreductase; (2R,3S)-afzelechin:NADP+ 4-oxidoreductase; R06615): NADPH + H+ + cis-3,4-Leucopelargonidin = H2O + NADP + Afzelechin
